DUMP biosynthesis in Geobacter metallireducens (strain ATCC 53774 / DSM 7210 / GS-15)

Class: Pyrimidine metabolism

Sub-pathway: dUMP from dCTP (dUTP route)
Step 2 of 2: Deoxyuridine 5'-triphosphate nucleotidohydrolase, gene dut (Gmet_1593), UniProt Q39V99, EC 3.6.1.23
  dUTP + H2O = dUMP + diphosphate + H(+) [RHEA:10248]
  Cofactors: Mg(2+)
  Function: This enzyme is involved in nucleotide metabolism: it produces dUMP, the immediate precursor of thymidine nucleotides and it decreases the intracellular concentration of dUTP so that uracil cannot be incorporated into DNA.
  Evidence for the pathway: by sequence model
